MNXR156503: Lipopolysaccharide with a long O-antigenconsisting of 15 repeat unitsgroup O:38 export

Reaction: Extracellular lipopolysaccharide group O:38 with a long O antigen polysaccharide [side 1] = Extracellular lipopolysaccharide group O:38 with a long O antigen polysaccharide [side 2]
Mass and charge balanced. Transport between compartments.
Compounds:
- Extracellular lipopolysaccharide group O:38 with a long O antigen polysaccharide (MNXM1092117; biggM:LPS38__L)

The same reaction in each source database:
- BiGG EX_LPS38__L_e (Lipopolysaccharide with a long O-antigenconsisting of 15 repeat unitsgroup O:38 export): Extracellular lipopolysaccharide group O:38 with a long O antigen polysaccharide [model boundary] = Extracellular lipopolysaccharide group O:38 with a long O antigen polysaccharide [extracellular]
- BiGG LPS38TL (Lipopolysaccharide with long O-antigen consisting of 25 repeat units group O:38 lpt translocase via ATP binding cassette): Extracellular lipopolysaccharide group O:38 with a long O antigen polysaccharide [extracellular] = Extracellular lipopolysaccharide group O:38 with a long O antigen polysaccharide [periplasm]
